Caption: Lipid synthesis in yeast. The pathways shown for the synthesis of lipids include the relevant steps discussed in this work. A more comprehensive figure for the synthesis of TAG and membrane phospholipids via the CDP–DAG and Kennedy pathways may be found in Ref. . The CDP–DAG pathway of phospholipid synthesis is highlighted in blue, whereas the Kennedy pathway is shown in gray to indicate its minor role in phospholipid synthesis in cells grown without choline (Cho) or ethanolamine (Etn). The reactions catalyzed by the CHO1-encoded PSS, PAH1-encoded PAP, and DGK1-encoded DGK are indicated.
Paper: Yeast PAH1-encoded phosphatidate phosphatase controls the expression of CHO1-encoded phosphatidylserine synthase for membrane phospholipid synthesis. Gil-Soo Han, et al. J Biol Chem. 2017 Aug 11;292(32):13230-13242. PMC5555185, F1
Pathway figure: Lipid synthesis in yeast
